Compound: Sulconazole
KEGG compound C08076

## Properties
Formula: C18H15Cl3N2S
Exact mass: 396.0022
Mol weight: 397.75

## Comment
Same as: D08535

## Cross-references
CAS: 61318-90-9
PubChem: 10276
NIKKAJI: J244.995A
